Heparin
Bos taurus, Comparative Toxicogenomics Database, MeSH D006493

Heparin results in decreased expression of mRNA:
- FOS, MYC (PMID 2099192)

Interactions in context:
- FOLR1 protein binds to Heparin (PMID 16470783)

Effects on cell and tissue processes:
- Heparin promotes the reaction [Cadmium results in decreased cell population proliferation], in Aorta, Endothelial Cells, Cells, Cultured (PMID 25420466)
- Heparin results in decreased cell population proliferation, in Muscle, Smooth, Vascular, Cells, Cultured (PMID 2099192)
- Heparin results in decreased import across plasma membrane, in Aorta, Endothelial Cells, Cells, Cultured (PMID 34085520)
- [Heparin results in decreased import across plasma membrane] results in decreased uptake of [Putrescine binds to TEMPO], in Aorta, Endothelial Cells, Cells, Cultured (PMID 34085520)
- [Heparin results in decreased import across plasma membrane] results in decreased uptake of [Spermine binds to TEMPO], in Aorta, Endothelial Cells, Cells, Cultured (PMID 34085520)
- [Heparin results in decreased import across plasma membrane] which results in decreased uptake of 4-amino-TEMPO, in Aorta, Endothelial Cells, Cells, Cultured (PMID 34085520)
- CAT protein inhibits the reaction [Heparin results in increased sperm capacitation], in Spermatozoa (PMID 16105676)
- diphenyleneiodonium inhibits the reaction [Heparin results in increased sperm capacitation], in Spermatozoa (PMID 16105676)
- Heparin results in increased sperm capacitation, in Spermatozoa (PMID 16105676)
